Organism: Homo sapiens
Source: UniProt family, family

Members (4):
- ROBO1, ROBO2, ROBO3, ROBO4

Category: Immunoglobulin superfamily, ROBO